One subsystem of OptFlux repository model iAI549, a genome-scale metabolic model of an organism that the file does not name: 72 reactions and 21 genes.

1. acetyl CoA carboxylase, EC 6.4.1.2
   Acetyl CoA + ATP + Bicarbonate -> ADP + H + Malonyl CoA + Phosphate  (cytosol)
   Genes: 24 and 25

2. b ketoacyl synthetase Iso C170, EC 2.3.1.41
   17 H + Isovaleryl CoA + 6 Malonyl CoA + 12 Nicotinamide adenine dinucleotide phosphate reduced -> 6 CO2 + 7 CoA + Fatty acid Iso C170 + 5 H2O + 12 NADP+  (cytosol)
   Genes: 338

3. fatty acid CoA ligase Iso C170, EC 6.2.1.3
   ATP + CoA + Fatty acid Iso C170 <-> AMP + Iso C170 CoA + Diphosphate  (cytosol)
   Genes: 419 or 268 or 286

4. b ketoacyl synthetase n C181, EC 2.3.1.41
   Acetyl CoA + 22 H + 8 Malonyl CoA + 15 Nicotinamide adenine dinucleotide phosphate reduced -> 8 CO2 + 9 CoA + 7 H2O + 15 NADP+ + octadecenoate n C181  (cytosol)
   Genes: 338

5. fatty acid CoA ligase octadecenoate, EC 6.2.1.3
   ATP + CoA + octadecenoate n C181 <-> AMP + Octadecenoyl CoA n C181CoA + Diphosphate  (cytosol)
   Genes: 419 or 268 or 286

6. Malonyl CoAacyl carrier protein S malonyltransferase, EC 2.3.1.39
   acyl carrier protein + Malonyl CoA -> CoA + Malonyl acyl carrier protein  (cytosol)
   Genes: 339

7. Acyl acyl carrier proteinmalonyl acyl carrier protein C acyltransferase decarboxylating, EC 2.3.1.41
   Acetyl ACP + H + Malonyl acyl carrier protein -> acyl carrier protein + Acetoacetyl ACP + CO2  (cytosol)
   Genes: 274

8. Acetyl CoAacyl carrier protein S acetyltransferase, EC 2.3.1.38
   acyl carrier protein + Acetyl CoA -> Acetyl ACP + CoA  (cytosol)
   Genes: 274

9. fatty acyl ACP hydrolase, EC 3.1.2.14
   Dodecanoyl ACP n C120ACP + H2O <-> acyl carrier protein + dodecanoate C120 + H  (cytosol)
   Genes: 339

10. fatty acyl ACP hydrolase, EC 3.1.2.14
   H2O + Myristoyl ACP n C140ACP <-> acyl carrier protein + H + tetradecanoate C140  (cytosol)
   Genes: 339

11. fatty acyl ACP hydrolase, EC 3.1.2.14
   H2O + Palmitoyl ACP n C160ACP <-> acyl carrier protein + H + Hexadecanoate n C160  (cytosol)
   Genes: 339

12. fatty acyl ACP hydrolase, EC 3.1.2.14
   H2O + Octadecanoyl ACP n C180ACP <-> acyl carrier protein + H + octadecanoate n C180  (cytosol)
   Genes: 339

13. fatty acyl ACP hydrolase, EC 3.1.2.14
   H2O + Icosanoyl ACP n C200ACP <-> acyl carrier protein + H + Icosanoate n C200  (cytosol)
   Genes: 339

14. fatty acid CoA ligase icosanoate, EC 6.2.1.3
   ATP + CoA + Icosanoate n C200 <-> AMP + Icosanoyl CoA n C200 CoA + Diphosphate  (cytosol)
   Genes: 419 or 268 or 286

15. fatty acid CoA ligase octadecanoate, EC 6.2.1.3
   ATP + CoA + octadecanoate n C180 <-> AMP + Diphosphate + Stearyl CoA n C180CoA  (cytosol)
   Genes: 419 or 268 or 286

16. fatty acid CoA ligase hexadecanoate, EC 6.2.1.3
   ATP + CoA + Hexadecanoate n C160 <-> AMP + Palmitoyl CoA n C160CoA + Diphosphate  (cytosol)
   Genes: 419 or 268 or 286

17. fatty acid CoA ligase tetradecanoate, EC 6.2.1.3
   ATP + CoA + tetradecanoate C140 <-> AMP + Diphosphate + Tetradecanoyl CoA n C140CoA  (cytosol)
   Genes: 419 or 268 or 286

18. fatty acid CoA ligase dodecanoate, EC 6.2.1.3
   ATP + CoA + dodecanoate C120 <-> AMP + Dodecanoyl CoA n C120CoA + Diphosphate  (cytosol)
   Genes: 419 or 268 or 286

19. 3R 3 Hydroxybutanoyl acyl carrier proteinNADP oxidoreductase, EC 1.1.1.100
   Acetoacetyl ACP + H + Nicotinamide adenine dinucleotide phosphate reduced -> 3R 3 Hydroxybutanoyl acyl carrier protein + NADP+  (cytosol)
   Genes: 340 or 189

20. 3R 3 Hydroxybutanoyl acyl carrier protein hydro lyase, EC 4.2.1.58
   3R 3 Hydroxybutanoyl acyl carrier protein -> But 2 enoyl acyl carrier protein + H2O  (cytosol)
   Genes: 339

21. Butyryl acyl carrier proteinmalonyl CoA C acyltransferase, EC 1.3.1.10
   But 2 enoyl acyl carrier protein + H + Nicotinamide adenine dinucleotide reduced -> Butyryl acyl carrier protein + NAD+  (cytosol)
   Genes: 338

22. Butyryl acyl carrier proteinmalonyl acyl carrier proteinC acyltransferase decarboxylating, EC 2.3.1.41
   Butyryl acyl carrier protein + H + Malonyl acyl carrier protein -> 3 Oxohexanoyl acyl carrier protein + acyl carrier protein + CO2  (cytosol)
   Genes: 274

23. 3R 3 Hydroxyhexanoyl acyl carrier proteinNADP oxidoreductase, EC 1.1.1.100
   3 Oxohexanoyl acyl carrier protein + H + Nicotinamide adenine dinucleotide phosphate reduced -> R 3 Hydroxyhexanoyl acp + NADP+  (cytosol)
   Genes: 340 or 189

24. 3R 3 Hydroxybutanoyl acyl carrier protein hydro lyase, EC 4.2.1.58
   R 3 Hydroxyhexanoyl acp -> trans Hex 2 enoyl acp + H2O  (cytosol)
   Genes: 339

25. Hexanoyl acyl carrier proteinmalonyl CoA C acyltransferase, EC 1.3.1.10
   trans Hex 2 enoyl acp + H + Nicotinamide adenine dinucleotide reduced -> Hexanoyl acyl carrier protein + NAD+  (cytosol)
   Genes: 338

26. Hexanoyl acyl carrier proteinmalonyl acyl carrier protein C acyltransferase, EC 2.3.1.41
   H + Hexanoyl acyl carrier protein + Malonyl acyl carrier protein -> 3 Oxooctanoyl acyl carrier protein + acyl carrier protein + CO2  (cytosol)
   Genes: 274

27. 3R 3 Hydroxyoctanoyl acyl carrier proteinNADP oxidoreductase, EC 1.1.1.100
   3 Oxooctanoyl acyl carrier protein + H + Nicotinamide adenine dinucleotide phosphate reduced -> R 3 Hydroxyoctanoyl acyl carrier protein + NADP+  (cytosol)
   Genes: 340 or 189

28. 3R 3 Hydroxybutanoyl acyl carrier protein hydro lyase, EC 4.2.1.58
   R 3 Hydroxyoctanoyl acyl carrier protein -> trans Oct 2 enoyl acp + H2O  (cytosol)
   Genes: 339

29. Octanoyl acyl carrier proteinmalonyl CoA C acyltransferase, EC 1.3.1.10
   trans Oct 2 enoyl acp + H + Nicotinamide adenine dinucleotide reduced -> NAD+ + Octanoyl acyl carrier protein  (cytosol)
   Genes: 338

30. Octanoyl acyl carrier proteinmalonyl acyl carrier protein C acyltransferase decarboxylating, EC 2.3.1.41
   H + Malonyl acyl carrier protein + Octanoyl acyl carrier protein -> 3 Oxodecanoyl acyl carrier protein + acyl carrier protein + CO2  (cytosol)
   Genes: 274

31. 3R 3 Hydroxydecanoyl acyl carrier proteinNADP oxidoreductase, EC 1.1.1.100
   3 Oxodecanoyl acyl carrier protein + H + Nicotinamide adenine dinucleotide phosphate reduced -> 3R 3 Hydroxydecanoyl acyl carrier protein + NADP+  (cytosol)
   Genes: 340 or 189

32. 3R 3 Hydroxybutanoyl acyl carrier protein hydro lyase, EC 4.2.1.58
   3R 3 Hydroxydecanoyl acyl carrier protein -> trans Dec 2 enoyl acyl carrier protein + H2O  (cytosol)
   Genes: 339

33. Decanoyl acyl carrier proteinmalonyl CoA C acyltransferase, EC 1.3.1.10
   trans Dec 2 enoyl acyl carrier protein + H + Nicotinamide adenine dinucleotide reduced -> Decanoyl acyl carrier protein + NAD+  (cytosol)
   Genes: 338

34. Decanoyl acyl carrier proteinmalonyl acyl carrier protein C acyltransferase, EC 2.3.1.41
   Decanoyl acyl carrier protein + H + Malonyl acyl carrier protein -> 3 Oxododecanoyl acyl carrier protein + acyl carrier protein + CO2  (cytosol)
   Genes: 274

35. 3R 3 Hydroxydodecanoyl acyl carrier proteinNADP oxidoreductase, EC 1.1.1.100
   3 Oxododecanoyl acyl carrier protein + H + Nicotinamide adenine dinucleotide phosphate reduced -> R 3 Hydroxydodecanoyl acyl carrier protein + NADP+  (cytosol)
   Genes: 340 or 189

36. 3R 3 Hydroxybutanoyl acyl carrier protein hydro lyase, EC 4.2.1.58
   R 3 Hydroxydodecanoyl acyl carrier protein -> trans Dodec 2 enoyl acyl carrier protein + H2O  (cytosol)
   Genes: 339

37. Dodecanoyl acyl carrier protein malonyl CoA C acyltransferase, EC 1.3.1.10
   trans Dodec 2 enoyl acyl carrier protein + H + Nicotinamide adenine dinucleotide reduced -> Dodecanoyl ACP n C120ACP + NAD+  (cytosol)
   Genes: 338

38. Dodecanoyl acyl carrier proteinmalonyl acyl carrier protein C acyltransferase, EC 2.3.1.41
   Dodecanoyl ACP n C120ACP + H + Malonyl acyl carrier protein -> 3 Oxotetradecanoyl acyl carrier protein + acyl carrier protein + CO2  (cytosol)
   Genes: 274

39. 3R 3 Hydroxytetradecanoyl acyl carrier proteinNADP oxidoreductase, EC 1.1.1.100
   3 Oxotetradecanoyl acyl carrier protein + H + Nicotinamide adenine dinucleotide phosphate reduced -> 3R 3 Hydroxytetradecanoyl acyl carrier protein + NADP+  (cytosol)
   Genes: 340 or 189

40. 3R 3 Hydroxypalmitoyl acyl carrier protein hydro lyase, EC 4.2.1.58
   3R 3 Hydroxytetradecanoyl acyl carrier protein -> H2O + Tetradecenoyl ACP n C141ACP  (cytosol)
   Genes: 339

41. Tetradecanoyl acyl carrier proteinmalonyl CoA C acyltransferase, EC 1.3.1.10
   Myristoyl ACP n C140ACP + NAD+ <-> H + Nicotinamide adenine dinucleotide reduced + Tetradecenoyl ACP n C141ACP  (cytosol)
   Genes: 338

42. Tetradecanoyl acyl carrier proteinmalonyl acyl carrier protein C acyltransferase, EC 2.3.1.41
   H + Malonyl acyl carrier protein + Myristoyl ACP n C140ACP -> 3 Oxohexadecanoyl acp + acyl carrier protein + CO2  (cytosol)
   Genes: 274

43. 3R 3 Hydroxypalmitoyl acyl carrier proteinNADP oxidoreductase, EC 1.1.1.100
   3 Oxohexadecanoyl acp + H + Nicotinamide adenine dinucleotide phosphate reduced -> 3R 3 Hydroxypalmitoyl acyl carrier protein + NADP+  (cytosol)
   Genes: 340 or 189

44. 3R 3 Hydroxypalmitoyl acyl carrier protein hydro lyase, EC 4.2.1.58
   3R 3 Hydroxypalmitoyl acyl carrier protein -> H2O + Hexadecenoyl ACP n C161ACP  (cytosol)
   Genes: 339

45. Hexadecanoyl acyl carrier proteinmalonyl CoA C acyltransferase, EC 1.3.1.10
   NAD+ + Palmitoyl ACP n C160ACP <-> H + Hexadecenoyl ACP n C161ACP + Nicotinamide adenine dinucleotide reduced  (cytosol)
   Genes: 338

46. Hexadecanoyl acyl carrier proteinmalonyl acyl carrier protein C acyltransferase, EC 2.3.1.41
   H + Malonyl acyl carrier protein + Palmitoyl ACP n C160ACP -> 3 Oxooctadecanoyl acp + acyl carrier protein + CO2  (cytosol)
   Genes: 274

47. 3R 3 Hydroxyoctadecanoyl acyl carrier proteinNADP oxidoreductase, EC 1.1.1.100
   3 Oxooctadecanoyl acp + H + Nicotinamide adenine dinucleotide phosphate reduced -> 3R 3 Hydroxyoctadecanoyl acyl carrier protein + NADP+  (cytosol)
   Genes: 340 or 189

48. 3R 3 Hydroxyoctadecanoyl acyl carrier protein hydro lyase, EC 4.2.1.58
   3R 3 Hydroxyoctadecanoyl acyl carrier protein -> trans Octadec 2 enoyl acyl carrier protein + H2O  (cytosol)
   Genes: 339

49. Octadecanoyl acyl carrier proteinmalonyl CoA C acyltransferase, EC 1.3.1.10
   trans Octadec 2 enoyl acyl carrier protein + H + Nicotinamide adenine dinucleotide reduced -> NAD+ + Octadecanoyl ACP n C180ACP  (cytosol)
   Genes: 338

50. Octadecanoyl acyl carrier proteinmalonyl acyl carrier protein C acyltransferase, EC 2.3.1.41
   H + Malonyl acyl carrier protein + Octadecanoyl ACP n C180ACP -> 3 Oxoicosanoyl acyl carrier protein + acyl carrier protein + CO2  (cytosol)
   Genes: 274

51. 3R 3 Hydroxyicosanoyl acyl carrier proteinNADP oxidoreductase, EC 1.1.1.100
   3 Oxoicosanoyl acyl carrier protein + H + Nicotinamide adenine dinucleotide phosphate reduced -> 3R 3 Hydroxyicosanoyl aceyl carrier protein + NADP+  (cytosol)
   Genes: 340 or 189

52. 3R 3 Hydroxyicosanoyl acyl carrier protein hydro lyase, EC 4.2.1.58
   3R 3 Hydroxyicosanoyl aceyl carrier protein -> trans Icos 2 enoyl aceyl carrier protein + H2O  (cytosol)
   Genes: 339

53. Icosanoyl acyl carrier proteinmalonyl CoA C acyltransferase, EC 1.3.1.10
   trans Icos 2 enoyl aceyl carrier protein + H + Nicotinamide adenine dinucleotide reduced -> Icosanoyl ACP n C200ACP + NAD+  (cytosol)
   Genes: 338

54. acyl carrier protein synthase, EC 2.7.8.7
   apoprotein acyl carrier protein RHO + CoA -> acyl carrier protein + H + Adenosine 3 5 bisphosphate  (cytosol)
   Genes: 90

55. alcohol dehydrogenase glycerol, EC 1.1.1.1
   D Glyceraldehyde + H + Nicotinamide adenine dinucleotide reduced <-> Glycerol + NAD+  (cytosol)
   Genes: 27 or 15

56. aldehyde dehydrogenase glyceraldehyde NAD, EC 1.2.1.3
   D Glyceraldehyde + H2O + NAD+ <-> R Glycerate + 2 H + Nicotinamide adenine dinucleotide reduced  (cytosol)
   Genes: 342

57. diacylglycerol kinase, EC 2.7.1.107
   1 2 Diacylglycerol + ATP -> 1 2 Diacyl sn glycerol 3 phosphate + ADP + H  (cytosol)
   Genes: 77

58. phosphatidate cytidylyltransferase, EC 2.7.7.41
   1 2 Diacyl sn glycerol 3 phosphate + CTP + H -> CDPdiacylglycerol + Diphosphate  (cytosol)
   Genes: 59

59. CDPdiacylglycerolsn glycerol 3 phosphate 3 phosphatidyltransferase
   CDPdiacylglycerol + sn Glycerol 3 phosphate -> CMP + H + Phosphatidylglycerophosphate  (cytosol)
   Genes: 279

60. Phosphatidylglycerophosphate phosphohydrolase, EC 3.1.3.27
   H2O + Phosphatidylglycerophosphate -> Phosphatidylglycerol + Phosphate  (cytosol)
   Genes: 361

61. cardiolipin synthetase
   CDPdiacylglycerol + Phosphatidylglycerol -> Cardiolipin + CMP + H  (cytosol)
   Genes: 279

62. CDPdiacylglycerol serine O phosphatidyltransferase, EC 2.7.8.8
   CDPdiacylglycerol + L Serine -> CMP + H + Phosphatidylserine  (cytosol)
   Genes: 279

63. dimethylallyltranstransferase, EC 2.5.1.1
   Dimethylallyl diphosphate + Isopentenyl diphosphate -> Geranyl diphosphate + Diphosphate  (cytosol)
   Genes: 67

64. geranyltranstransferase, EC 2.5.1.10
   Geranyl diphosphate + Isopentenyl diphosphate -> Farnesyl diphosphate + Diphosphate  (cytosol)
   Genes: 67

65. farnesyltranstransferase, EC 2.5.1.29
   Farnesyl diphosphate + Isopentenyl diphosphate -> Geranylgeranyl diphosphate + Diphosphate  (cytosol)
   Genes: 67

66. geranylgeranyltranstransferase, EC 2.5.1.81
   Geranylgeranyl diphosphate + Isopentenyl diphosphate -> all trans Pentaprenyl diphosphate + Diphosphate  (cytosol)
   Genes: 67

67. trans pentaprenyltranstransferase, EC 2.5.1.33
   Isopentenyl diphosphate + all trans Pentaprenyl diphosphate -> all trans Hexaprenyl diphosphate + Diphosphate  (cytosol)
   Genes: 67

68. trans hexaprenyltranstransferase, EC 2.5.1.30
   all trans Hexaprenyl diphosphate + Isopentenyl diphosphate -> all trans Heptaprenyl diphosphate + Diphosphate  (cytosol)
   Genes: 67

69. trans heptaprenyltranstransferase
   all trans Heptaprenyl diphosphate + Isopentenyl diphosphate -> all trans Octaprenyl diphosphate + Diphosphate  (cytosol)
   Genes: 67

70. trans octaprenyltranstransferase, EC 2.5.1.11
   Isopentenyl diphosphate + all trans Octaprenyl diphosphate -> all trans Nonaprenyl diphosphate + Diphosphate  (cytosol)
   Genes: 67

71. L fuculose 1 phosphate aldolase, EC 4.1.2.17
   L Fuculose 1 phosphate <-> Dihydroxyacetone phosphate + L Lactaldehyde  (cytosol)
   Genes: 410

72. Mannosyl 3 phosphoglycerate synthase, EC 2.4.1.217
   3 Phospho D glycerate + GDP D mannose + 2 H <-> 2 alpha D Mannosyl 3 phosphoglycerate + GDP  (cytosol)
   Genes: 356

Subsystem: Lipid Metabolism